CCR3
Type: protein
Organism: Homo sapiens
Identifier: P51677
Protein name: C-C chemokine receptor type 3

Curated causal relations that act on it:
- CCL11 (Eotaxin) up-regulates CCR3 by binding.
  Evidence (PMID 24702154; Homo sapiens): Eotaxin (CCL11) is a specific ligand for CCR3 and serves as a potent chemoattractant for eosinophils
- CCL11 (Eotaxin) up-regulates the activity of CCR3 by binding.
  Evidence (PMID 10706854; Homo sapiens, eosinophil): Eotaxin and other CC chemokines acting via CC chemokine receptor-3 (CCR3) are believed to play an integral role in the development of eosinophilic inflammation in asthma and allergic inflammatory diseases.
- CCL5 (C-C motif chemokine 5) up-regulates CCR3 by binding.
  Evidence (PMID 10734056; Homo sapiens): In addition to the CCR1 receptor, RANTES activates several members of the CC subfamily of chemokine receptors including CCR3, CCR4, and CCR5
- NfKb-p65/p50 (complex: NFKB1, RELA) increases the expression of CCR3 by transcriptional regulation (indirect).
  Evidence (PMID 16604092; Homo sapiens): Rosmarinic acid also inhibited TNF-alpha-induced phosphorylation and degradation of IkappaB-alpha, as well as nuclear translocation of NF-kappaB heterodimer induced by TNF-alpha. This suggests that rosmarinic acid downregulates the expression of CCL11 and CCR3 via the inhibition of NF-kappaB activation signaling.